MNXR132621: reaction in the MetaNetX namespace

Reaction: pool = p-cyclin
Not balanced or not checked.
Compounds:
- pool (MNXM162314; sabiorkM:26534)
- p-cyclin (MNXM165055; sabiorkM:29838)

The same reaction in each source database:
- SABIO-RK 14097: p-cyclin = pool
